Ortholog: 2-(S-pantetheinyl)-carbapenam-3-carboxylate synthase
KEGG ortholog K18563
Symbol: thnL
EC: 4.4.1.44

[Reactions catalysed]
  Pantetheine + (3S,5S)-Carbapenam-3-carboxylic acid + S-Adenosyl-L-methionine <=> (2R,3R,5S)-2-(S-Pantetheinyl)-carbapenam-3-carboxylate + 5'-Deoxyadenosine + L-Methionine (R13537)
  Pantetheine + (5R)-Carbapen-2-em-3-carboxylate + S-Adenosyl-L-methionine <=> 6-Desethyl-OA-6129 A + 5'-Deoxyadenosine + L-Methionine (R13538)

[Pathways]
  Carbapenem biosynthesis (map00332)
  Biosynthesis of secondary metabolites (map01110)

[Functional classification]
  Enzymes > 4. Lyases > 4.4  Carbon-sulfur lyases > 4.4.1  Carbon-sulfur lyases (only sub-subclass identified to date) > 4.4.1.44  2-(S-pantetheinyl)-carbapenam-3-carboxylate synthase

[Cross-references]
  COG: COG1032

[References]
  Rodriguez M et al. Mutational analysis of the thienamycin biosynthetic gene cluster from Streptomyces cattleya. Antimicrob Agents Chemother 55:1638-49 (2011) doi:10.1128/AAC.01366-10
